m-Methylbenzoate + NADH + Oxygen + H+ <=> 1,6-Dihydroxy-5-methylcyclohexa-2,4-dienecarboxylate + NAD+
KEGG reaction R05665

Equation:
m-Methylbenzoate + NADH + Oxygen + H+ <=> 1,6-Dihydroxy-5-methylcyclohexa-2,4-dienecarboxylate + NAD+

Compounds:
NAD+ (C00003, C21H28N7O14P2)
NADH (C00004, C21H29N7O14P2)
Oxygen (C00007, O2)
H+ (C00080, H)
1,6-Dihydroxy-5-methylcyclohexa-2,4-dienecarboxylate (C06720, C8H10O4)
m-Methylbenzoate (C07211, C8H8O2)

Substrate-product pairs:
NAD+ / NADH (RC00001)
1,6-Dihydroxy-5-methylcyclohexa-2,4-dienecarboxylate / m-Methylbenzoate (RC01450)

Pathways:
Xylene degradation (map00622)
Metabolic pathways (map01100)
Microbial metabolism in diverse environments (map01120)
Degradation of aromatic compounds (map01220)

Modules:
Benzoate degradation, benzoate => catechol / methylbenzoate => methylcatechol (M00551)

Enzymes:
(EC 1.14.12.-)

Orthologs:
benzoate/toluate 1,2-dioxygenase subunit alpha (benA-xylX, K05549)
benzoate/toluate 1,2-dioxygenase subunit beta (benB-xylY, K05550)
benzoate/toluate 1,2-dioxygenase reductase component (benC-xylZ, K05784)

Comment:
toluate dioxygenase
